# Dyclonine
KEGG drug group DG00809

Class:
* Neuropsychiatric agent
* DG02030  Anesthetics
* DG01675  Local anesthetic

Members:
* D07881  Dyclonine (INN)
* D00735  Dyclonine hydrochloride (USP)  <US>

Comment:
* ATC code: N01BX02 R02AD04
